4,4-dimethyl-14alpha-formyl-5alpha-cholesta-8,24-dien-3beta-ol (cpd24501) in ModelSEED biochemistry

formula C30H48O2, charge 0, mass 440.0; SMILES CC(C)=CCC[C@@H](C)[C@H]1CC[C@@]2(C=O)C3=C(CC[C@]12C)[C@@]1(C)CC[C@H](O)C(C)(C)[C@@H]1CC3; InChIKey PGGIMLIQOHYFIS-PUXRVUTHSA-N

Synonyms: 14-oxo-lanosterol; 30-oxolanosterol

MetaCyc CPD-4573

Formed in:
- NADPH + O2 + H+ + 4,4-dimethyl-14alpha-hydroxymethyl-5alpha-cholesta-8,24-dien-3beta-ol => 2 H2O + NADP + 4,4-dimethyl-14alpha-formyl-5alpha-cholesta-8,24-dien-3beta-ol (rxn26894, EC 1.14.13.70)
- NADPH + O2 + 4,4-dimethyl-14alpha-hydroxymethyl-5alpha-cholesta-8,24-dien-3beta-ol <=> NADP + 4,4-dimethyl-14alpha-formyl-5alpha-cholesta-8,24-dien-3beta-ol (rxn31032)
- O2 + Reduced flavin + 4,4-dimethyl-14alpha-hydroxymethyl-5alpha-cholesta-8,24-dien-3beta-ol <=> 2 H2O + H+ + Flavin + 4,4-dimethyl-14alpha-formyl-5alpha-cholesta-8,24-dien-3beta-ol (rxn47466)
- O2 + 2 H+ + 4,4-dimethyl-14alpha-hydroxymethyl-5alpha-cholesta-8,24-dien-3beta-ol + 2 Reduced-ferredoxins <=> 2 H2O + 4,4-dimethyl-14alpha-formyl-5alpha-cholesta-8,24-dien-3beta-ol + 2 Oxidized-ferredoxins (rxn58700)
Consumed in:
- NADPH + O2 + 4,4-dimethyl-14alpha-formyl-5alpha-cholesta-8,24-dien-3beta-ol => H2O + NADP + Formate + 4,4-Dimethyl-5alpha-cholesta-8,14,24-trien-3beta-ol (rxn26896, EC 1.14.13.70)
- O2 + Reduced flavin + 4,4-dimethyl-14alpha-formyl-5alpha-cholesta-8,24-dien-3beta-ol <=> H2O + Formate + 2 H+ + 4,4-Dimethyl-5alpha-cholesta-8,14,24-trien-3beta-ol + Flavin (rxn41727)
- O2 + H+ + 4,4-dimethyl-14alpha-formyl-5alpha-cholesta-8,24-dien-3beta-ol + 2 Reduced-ferredoxins <=> H2O + Formate + 4,4-Dimethyl-5alpha-cholesta-8,14,24-trien-3beta-ol + 2 Oxidized-ferredoxins (rxn59817)